DUMP biosynthesis in Novosphingobium aromaticivorans (strain ATCC 700278 / DSM 12444 / CCUG 56034 / CIP 105152 / NBRC 16084 / F199)

Class: Pyrimidine metabolism

Sub-pathway: dUMP from dCTP (dUTP route)
Step 1 of 2: dCTP deaminase, gene dcd (Saro_0146), UniProt Q2GC28, EC 3.5.4.13
  dCTP + H2O + H(+) = dUTP + NH4(+) [RHEA:22680]
  Evidence for the pathway: by sequence model
